Target: ZNF692
Organism: Homo sapiens
Identifier: Q9BU19
Protein name: Zinc finger protein 692

Regulation collected from pathway and interaction resources:
1. PRKAA1 (5'-AMP-activated protein kinase catalytic subunit alpha-1) inhibits ZNF692 [PhosphoSite, SIGNOR, iPTMnet; PMID 17097062]
2. PRKAA1+PRKAA2+PRKAB1+PRKAB2+PRKAG1+PRKAG2+PRKAG3 complex inhibits ZNF692 [SIGNOR; PMID 17097062]
3. PRKAG2 (5'-AMP-activated protein kinase subunit gamma-2) acts on ZNF692 [SIGNOR; PMID 17097062]
4. Signalling regulators without a cited paper, each activates ZNF692: DYRK1B, TRIB3 [Wang]
5. Phosphorylation at Ser470 by PRKAA1 [PhosphoSite, SIGNOR; PMID 17097062]; PRKAG2 [SIGNOR; PMID 17097062]; PRKAG1 [SIGNOR; PMID 17097062]; PRKAG3 [SIGNOR; PMID 17097062]; PRKAB1 [SIGNOR; PMID 17097062]; PRKAB2 [SIGNOR; PMID 17097062]; PRKAA2 [SIGNOR; PMID 17097062]
6. Phosphorylation at Ser475 by PRKAA1 [PhosphoSite]

Intercellular roles and location: intracellular